Acetylcholine
Labeo rohita, Comparative Toxicogenomics Database, MeSH D000109

Effects on cell and tissue processes:
- [fenvalerate affects acetylcholine metabolic process] which results in increased abundance of Acetylcholine, in Brain (PMID 19778241)
- [fenvalerate affects acetylcholine metabolic process] which results in increased abundance of Acetylcholine, in Gills (PMID 19778241)
- [fenvalerate affects acetylcholine metabolic process] which results in increased abundance of Acetylcholine, in Liver (PMID 19778241)
- [fenvalerate affects acetylcholine metabolic process] which results in increased abundance of Acetylcholine, in Muscles (PMID 19778241)
